Relations of Homo sapiens (3R,5S)-1-pyrroline-3-hydroxy-5-carboxylic acid in Recon X, through Pathway Commons
Pathway Commons derived these pairs by rule from the database's reactions. Any PMIDs belong to those reactions, and may not test the pair.

(3R,5S)-1-pyrroline-3-hydroxy-5-carboxylic acid is produced from L-4-hydroxyglutamic semialdehyde [PMID 12660328, 15849464]; erythro-4-hydroxy-L-glutamate(1-) [PMID 1286669, 2211729]; trans-4-hydroxy-L-proline [PMID 675382, 3768405, 6250440, 12514185].
(3R,5S)-1-pyrroline-3-hydroxy-5-carboxylic acid is used to produce L-4-hydroxyglutamic semialdehyde [PMID 12660328, 15849464]; erythro-4-hydroxy-L-glutamate(1-) [PMID 500817, 1286669, 2211729, 12660328, 15849464]; trans-4-hydroxy-L-proline [PMID 675382, 3768405, 6250440, 12514185].